MNXR162457: reaction in the MetaNetX namespace

Reaction: FADH2 (MNXM1105762) + 6 H(+) (MNXM1) + Trans-2-Cis,Cis-5,8-Tetradecatrienoyl Coenzyme A (MNXM744479) = cis,cis-tetradeca-5,8-dienoyl-CoA (MNXM1364054) + FAD (MNXM1364149)
Mass and charge balanced.
Compounds:
- FADH2 (MNXM1105762; chebi:58307), C27H33N9O15P2, charge -2, SMILES CC1=CC2=C(C=C1C)N(C[C@H](O)[C@H](O)[C@H](O)COP(=O)([O-])OP(=O)([O-])OC[C@H]1O[C@@H](N3C=NC4=C3N=CN=C4N)[C@H](O)[C@@H]1O)C1=C(N2)C(=O)NC(=O)N1
- H(+) (MNXM1; mnx:PROTON), H, charge 1, SMILES [H+]
- Trans-2-Cis,Cis-5,8-Tetradecatrienoyl Coenzyme A (MNXM744479; biggM:CE2432), C35H52N7O17P3S, charge -4, SMILES CCCCC/C=C\C/C=C\C/C=C/C(=O)SCCNC(=O)CCNC(=O)C(O)C(C)(C)COP(=O)([O-])OP(=O)([O-])OCC1O[C@H](N2C=NC3=C2N=CN=C3N)C(O)C1OP(=O)([O-])[O-]
- cis,cis-tetradeca-5,8-dienoyl-CoA (MNXM1364054; chebi:70713), C35H58N7O17P3S, charge 0, SMILES CCCCC/C=C\C/C=C\CCCC(=O)SCCNC(=O)CCNC(=O)[C@H](O)C(C)(C)COP(=O)(O)OP(=O)(O)OC[C@H]1O[C@@H](N2C=NC3=C2N=CN=C3N)[C@H](O)[C@@H]1OP(=O)(O)O
- FAD (MNXM1364149; chebi:57692), C27H33N9O15P2, charge 0, SMILES CC1=CC2=C(C=C1C)N(C[C@H](O)[C@H](O)[C@H](O)COP(=O)(O)OP(=O)(O)OC[C@H]1O[C@@H](N3C=NC4=C3N=CN=C4N)[C@H](O)[C@@H]1O)C1=NC(=O)NC(=O)C1=N2

The same reaction in each source database:
- BiGG RE1518M: Flavin adenine dinucleotide reduced + Trans-2-Cis,Cis-5,8-Tetradecatrienoyl Coenzyme A = Flavin adenine dinucleotide oxidized + Cis,Cis-Myristo-5,8-Dienoyl Coenzyme A
- BiGG RE1518X: Flavin adenine dinucleotide reduced + Trans-2-Cis,Cis-5,8-Tetradecatrienoyl Coenzyme A = Flavin adenine dinucleotide oxidized + Cis,Cis-Myristo-5,8-Dienoyl Coenzyme A
